diallyl phthalate
Gallus gallus, Comparative Toxicogenomics Database, MeSH C049098

Interactions in context:
- diallyl phthalate inhibits the reaction [[6-fluorotestosterone co-treated with Norgestrel] binds to and results in increased activity of AR protein] (PMID 33049310)
- diallyl phthalate binds to and results in increased activity of ESR1 protein (PMID 33049310)
